Pathway: 7,8-dihydroneopterin triphosphate biosynthesis
Organism: Parabacteroides distasonis (strain ATCC 8503 / DSM 20701 / CIP 104284 / JCM 5825 / NCTC 11152)

Class: Cofactor biosynthesis

Sub-pathway: 7,8-dihydroneopterin triphosphate from GTP
Step 1 of 1: GTP cyclohydrolase 1, gene folE (BDI_2693), UniProt A6LFE8, EC 3.5.4.16
  GTP + H2O = 7,8-dihydroneopterin 3'-triphosphate + formate + H(+) [RHEA:17473]
  Evidence for the pathway: by sequence model
